A biochemical reaction

Equation
Norfluorocurarine + [Reduced NADPH---hemoprotein reductase] + Oxygen <=> 18-Hydroxynorfluorocurarine + [Oxidized NADPH---hemoprotein reductase] + H2O

Compounds
H2O (C00001, H2O)
Oxygen (C00007, O2)
[Reduced NADPH---hemoprotein reductase] (C03024)
[Oxidized NADPH---hemoprotein reductase] (C03161)
Norfluorocurarine (C22923, C19H20N2O)
18-Hydroxynorfluorocurarine (C22924, C19H20N2O2)

Substrate-product pairs
Norfluorocurarine / 18-Hydroxynorfluorocurarine (RC03588)

Pathways
Indole alkaloid biosynthesis (map00901)
Metabolic pathways (map01100)
Biosynthesis of secondary metabolites (map01110)

Modules
Strychnine biosynthesis, geissoschizine => strychnine (M00980)

The reaction described above: (19E)-cura-2(16),19-dien-17-al,[NADPH---hemoprotein reductase]:oxygen oxidoreductase (18-hydroxylating)
KEGG reaction R13332

Enzymes
norfluorocurarine 18-hydroxylase (EC 1.14.14.188)

Orthologs
norfluorocurarine 18-hydroxylase (NO, K27782)

References
Hong B et al. Biosynthesis of strychnine. Nature 607:617-622 (2022) PMID:35794473
